Pentose and glucuronate interconversions in an organism that the file does not name
Subsystem of OptFlux repository model iRsp1095, a genome-scale metabolic model of an organism that the file does not name. It holds 15 reactions.

1. RXN1322
   D-Gluconicacid → 2-Dehydro-3-deoxy-D-gluconate + H2O  (cytosol)

2. 2-deoxy-D-gluconate 3-dehydrogenase (RXN0537)
   2-Dehydro-3-deoxy-D-gluconate + NAD ⇌ H + (4S)-4,6-Dihydroxy-2,5-dioxohexanoate + NADH  (cytosol)

3. 5-keto-4-deoxyuronate isomerase (RXN0536)
   5-Dehydro-4-deoxy-D-glucuronate ⇌ (4S)-4,6-Dihydroxy-2,5-dioxohexanoate  (cytosol)

4. 2-keto-3-deoxygluconate kinase (RXN0538)
   2-Dehydro-3-deoxy-D-gluconate + ATP ⇌ 2-Dehydro-3-deoxy-6-phospho-D-gluconate + H + ADP  (cytosol)

5. glucuronate isomerase (RXN0539)
   D-Glucuronate ⇌ D-Fructuronate  (cytosol)

6. D-mannonate oxidoreductase (RXN0543)
   D-Mannonate + NAD ⇌ H + NADH + D-Fructuronate  (cytosol)

7. ribitol 2-dehydrogenase (RXN0552)
   Xylitol + NAD ⇌ H + NADH + D-Xylulose  (cytosol)

8. xylulose kinase (RXN0544)
   ATP + D-Xylulose ⇌ D-Xylulose5-phosphate + H + ADP  (cytosol)

9. xylose isomerase (RXN0546)
   D-Xylose ⇌ D-Xylulose  (cytosol)

10. ribitol 2-dehydrogenase (RXN0548)
   Ribitol + NAD ⇌ D-Ribulose + H + NADH  (cytosol)

11. D-ribulokinase (RXN0547)
   D-Ribulose + ATP ⇌ H + D-Ribulose5-phosphate + ADP  (cytosol)

12. ribitol 2-dehydrogenase (RXN0549)
   D-Arabitol + NAD ⇌ D-Arabinose + H + NADH  (cytosol)

13. xylose isomerase (RXN0545)
   D-Glucose ⇌ D-Fructose  (cytosol)

14. altronate hydrolase (RXN0541)
   D-Altronate → 2-Dehydro-3-deoxy-D-gluconate + H2O  (cytosol)

15. mannonate dehydratase (RXN0542)
   D-Mannonate → 2-Dehydro-3-deoxy-D-gluconate + H2O  (cytosol)